Curated chemical-gene interactions, Comparative Toxicogenomics Database
Organism: Cavia

The compound results in decreased activity of protein:
- PDE3A (PMID 7687727)

Compound: imazodan (MeSH C042527)
